Dihydromyricetin ameliorates liver fibrosis via inhibition of hepatic stellate cells by inducing autophagy and natural killer cell-mediated killing effect
Dihydromyricetin ameliorates liver fibrosis via inhibition of hepatic stellate cells by inducing autophagy and natural killer cell-mediated killing effect. Xi Zhou, et al. Nutr Metab (Lond). 2021;18:64. PMC8214786, F7

Schematic diagram showing the proposed mechanism of the preventive effect of DHM against liver fibrosis via inhibiting HSCs activation by inducing autophagy and enhanced NK cells killing effect to HSCs through the AhR-NF-κB/STAT3- IFN-γ pathways. DHM attenuated CCl4-induced liver injury and fibrosis in vivo. On one hand, DHM-induced benefits were closely associated with the inhibition of HSCs activation by induction of autophagy. And on the other hand, DHM enhanced the killing effect of hepatic NK cells to the activated HSCs through AhR-NF-κB/STAT3-IFN-γ signaling pathway

Possible Homo sapiens genes, matched automatically to the figure's text: MICE, STAT3, AHR
